Regulated entity: KCNK9
Type: protein
Organism: Homo sapiens
Identifier: Q9NPC2
Protein name: Potassium channel subfamily K member 9

Curated causal relations that act on it:
PRKACA (cAMP-dependent protein kinase catalytic subunit alpha) up-regulates KCNK9 by phosphorylation at Ser373 (RLMKRRKsV).
  Evidence (PMID 21357689; Homo sapiens, HEK-293 cell): Patch clamp analysis, flow cytometry, and immunocytochemistry studies of hek293 transfected with wt hk2p3.1 and cultured in the presence of pka activators or inhibitors all confirm that activation of pka resulted in an increase in hk2p3.1 current expression (figs. 4_4?6) and demonstrate the dynamic regulatory effect of pka activity on k2p3.1 channel expression.

PKC (protein family: PRKCG, PRKCB, PRKCA, PRKCH, PRKCI, PRKCE, PRKCQ, PRKCZ, PRKCD) down-regulates the activity of KCNK9 by phosphorylation at Thr341 (IEEISPStLKNSLFP).
  Evidence (PMID 17374744; Homo sapiens, tsA-201 cell): PKC acts directly on hTASK3 channels to phosphorylate an identified amino acid in the C terminus region (Thr341), thereby reducing channel current.